MNXR111392: beta-galactosidase

Reaction: D-galactose (MNXM1108176) + G13073 (MNXM147492) = G01977 (MNXM13338) + H2O (WATER)
Not balanced or not checked.
Compounds:
- D-galactose (MNXM1108176; chebi:4139), C6H12O6, charge 0, SMILES OC[C@H]1OC(O)[C@H](O)[C@@H](O)[C@H]1O
- G13073 (MNXM147492; keggG:G13073)
- G01977 (MNXM13338; keggG:G01977)
- H2O (WATER; mnx:WATER), H2O, charge 0, SMILES [H]O[H]
EC numbers: 3.2.1.23 (beta-galactosidase)

The same reaction in each source database:
- KEGG R07807: G01977 + H2O <=> G13073 + D-Galactose
